# ELOVL3
Organism: Homo sapiens
Identifier: Q9HB03
Protein name: Very long chain fatty acid elongase 3

Regulation collected from pathway and interaction resources:
- PPARA (Peroxisome proliferator-activated receptor alpha) induces transcription of ELOVL3 [ExTRI, NTNU.Curated; PMID 15855229, 22436697]
- PPARG (Peroxisome proliferator-activated receptor gamma) induces transcription of ELOVL3 [ExTRI, GEREDB, NTNU.Curated; PMID 17726147, 22436697]
- SREBF1 (Sterol regulatory element-binding protein 1) induces transcription of ELOVL3 [ExTRI, GEREDB, NTNU.Curated; PMID 15855229, 17003504]
- E2F4 (Transcription factor E2F4) regulates transcription of ELOVL3 [HTRIdb; PMID 17531812]
- NR1H3 (Oxysterols receptor LXR-alpha) induces transcription of ELOVL3 [ExTRI, NTNU.Curated; PMID 15855229]

Intercellular roles and location: intracellular, transmembrane